Indican
KEGG compound C08481
Also called: Indican, plant

Properties
- Formula: C14H17NO6
- Exact mass: 295.1056
- Mol weight: 295.29

Reactions
- UDP-glucose + Indoxyl <=> UDP + Indican (R06048, EC 2.4.1.220)

Cross-references
- CAS: 487-60-5
- PubChem: 10674
- KNApSAcK: C00001541
- NIKKAJI: J6.023B
